The Cu-ZnO₂@PDA nanoplatform combined with APD-L1 for enhancing immunotherapy in triple-negative breast cancer
Nanomedicine leverages cuproptosis-mediated cGAS-STING activation to enhance antitumor immunity. Chunfei Li, et al. J Nanobiotechnology. 2026;24(NA). PMC13020109, F16

Schematic illustration of the Cu-ZnO₂@PDA nanoplatform combined with αPD-L1 for enhancing immunotherapy in triple-negative breast cancer.CZP NPs release Cu²⁺ and Zn²⁺ in the acidic TME, inducing cuproptosis and mitochondrial damage. Photothermal therapy amplifies this process, promoting mtDNA release. The cytosolic mtDNA, together with Zn²⁺, activates the cGAS-STING pathway, enhancing DC maturation and T-cell infiltration, and upregulating PD-L1 to sensitize tumors to αPD-L1 therapy

Candidate Homo sapiens genes, from OCR of the figure and alias matching: DLAT, LIAS, FDX1, CGAS, FES, TBK1, IRF3
